Konduru2020 - Genome-scale metabolic reconstruction and in silico analysis of rice leaf blight pathogen, Xanthomonas oryzae (BioModels MODEL1912100001): Galactose metabolism
Organism: Xanthomonas oryzae
10 reactions and 8 genes.

- D-Glucose 1-phosphate + H+ + UTP → Diphosphate + UDPglucose in the cytosol or cell or cytosol. GALU (EC 2.7.7.9), encoded by XOO2186.
- UDPglucose ⇌ UDPgalactose in the cytosol or cell or cytosol. UGEP (EC 2.7.7.12), no gene assigned.
- UDPgalactose → UDPglucose in the cytosol or cell or cytosol. UDPglucose 4-epimerase (EC 5.1.3.2), encoded by XOO1318.
- UDP-N-acetyl-D-glucosamine ⇌ UDP-N-acetyl-D-galactosamine in the cytosol or cell or cytosol. GAL1E (EC 5.1.3.2), encoded by XOO1318.
- H2O + Lactose → D-Galactose + D-Glucose in the cytosol or cell or cytosol. B-galactosidase (EC 3.2.1.23), encoded by XOO1769 or XOO3923.
- D-Galactose + NADP+ ⇌ D-Galactono-1,4-lactone + H+ + NADPH in the cytosol or cell or cytosol. GALOR_D (EC 1.1.1.48), encoded by XOO3804.
- D-Galactono-1,4-lactone + H2O ⇌ D-Galactonate + H+ in the cytosol or cell or cytosol. GLHAH (EC 3.1.1.25), no gene assigned. Based on galactose utilization data
- D-Galactonate → 2-Dehydro-3-deoxy-D-galactonate + H2O in the cytosol or cell or cytosol. Galactonate dehydratase (EC 4.2.1.6), encoded by XOO4421.
- 2-Dehydro-3-deoxy-D-galactonate + ATP → 2-Dehydro-3-deoxy-D-galactonate 6-phosphate + ADP + H+ in the cytosol or cell or cytosol. 2-dehydro-3-deoxygalactonokinase (EC 2.7.1.58), encoded by XOO2920.
- 2-Dehydro-3-deoxy-D-galactonate 6-phosphate ⇌ D-glyceraldehyde 3-phosphate + Pyruvate in the cytosol or cell or cytosol. 2-dehydro-3-deoxy-6-phosphogalactonate aldolase (EC 4.1.2.21), encoded by XOO2917.

Genes: XOO2186, XOO1318, XOO2917, XOO3804, XOO1769, XOO3923, XOO4421, XOO2920